HS 3
Homo sapiens, Comparative Toxicogenomics Database, MeSH C012616

Interactions in context:
- HS 3 inhibits the reaction [cyclohexyl methylphosphonofluoridate results in decreased activity of ACHE protein] (PMID 26210933)
- HS 3 inhibits the reaction [Paraoxon results in decreased activity of ACHE protein] (PMID 26210933)
- HS 3 inhibits the reaction [tabun results in decreased activity of ACHE protein] (PMID 26210933)
